Organism: Alteromonadales
Source: RegPrecise 3
Regulator type: Transcription factor
Regulation mode: repressor
Genomes: Pseudoalteromonas tunicata D2 (14 genes); Alteromonadales bacterium TW-7 (8 genes); Colwellia psychrerythraea 34H (15 genes)
Most common sites: AATGACAACGCTGTCATT, ATTGACAGCGCTGTCATT, GATGACAACGGTGTCAAA, GTTGACAGCGTTGTCATT, AATGATACCGGTGTCATG, GATGACACCGGTATCATG

Regulated gene orthologs, most conserved first:
- nagP (N-acetyl glucosamine transporter, NagP): 3 of 3 genomes (PTD2_07429, ATW7_01330, CPS_1028)
- nagK (N-acetylglucosamine kinase of eukaryotic type (EC 2.7.1.59)): 3 of 3 genomes (PTD2_18190, ATW7_01315, CPS_1026)
- nagA (N-acetylglucosamine-6-phosphate deacetylase (EC 3.5.1.25)): 3 of 3 genomes (PTD2_18195, ATW7_01325, CPS_1027)
- omp_nag (N-acetylglucosamine-regulated TonB-dependent outer membrane receptor): 3 of 3 genomes (PTD2_17650, ATW7_01300, CPS_2359)
- pgi2 (Glucose-6-phosphate isomerase (EC 5.3.1.9)): 2 of 3 genomes (PTD2_17630, CPS_1020)
- pckA (Phosphoenolpyruvate carboxykinase [ATP] (EC 4.1.1.49)): 2 of 3 genomes (PTD2_16786, ATW7_17462)
- nagX (N-acetylglucosamine related transporter, NagX): 2 of 3 genomes (PTD2_18200, CPS_0413)
- nagR (Transcriptional regulator of N-acetylglucosamine utilization, LacI family): 2 of 3 genomes (PTD2_17625, CPS_1019)
- nagB (Glucosamine-6-phosphate deaminase (EC 3.5.99.6)): 2 of 3 genomes (PTD2_18205, CPS_1008)
- trpX (Tryptophan halogenase): 2 of 3 genomes (PTD2_17655, CPS_1022)
- nagB2 (Glucosamine-6-phosphate deaminase [isomerizing], alternative (EC 3.5.99.6)): 1 of 3 genomes (ATW7_01320)
- ATW7_01305 (Pass1-related protein): 1 of 3 genomes (ATW7_01305)
- hex (Beta-hexosaminidase (EC 3.2.1.52)): 1 of 3 genomes (ATW7_01310)
- CPS_2383 (Putative surface protein): 1 of 3 genomes (CPS_2383)
- bglX (Beta-glucosidase (EC 3.2.1.21)): 1 of 3 genomes (CPS_2379)
- nagS2 (Putative sulfatase (EC 3.1.6.-)): 1 of 3 genomes (CPS_2381)

Regulog: NagR - Alteromonadales
Biological process: N-acetylglucosamine utilization
Effector: N-acetylglucosamine
Regulator family: LacI
